Reaction: PMF [side 1] + Tryptophanyl-Glycyl-Valine [side 1] = PMF [side 2] + Tryptophanyl-Glycyl-Valine [side 2]
Mass and charge balanced. Transport between compartments.
Compounds:
- PMF (MNXM01; mnx:PMF), H, charge 1, SMILES [H+]
- Tryptophanyl-Glycyl-Valine (MNXM744936; biggM:trpglyval), C18H24N4O4, charge 0, SMILES CC(C)[C@@H](NC(=O)CNC(=O)[C@H](N)CC1=CNC2=C1C=CC=C2)C(=O)O

The same reaction in each source database:
- BiGG: H+ [cytosol] + Tryptophanyl-Glycyl-Valine [cytosol] = H+ [extracellular] + Tryptophanyl-Glycyl-Valine [extracellular]
- VMH: h [extracellular] + Tryptophanyl-Glycyl-Valine [extracellular] => h [cytosol] + Tryptophanyl-Glycyl-Valine [cytosol]

Names: Transport of TrpGlyVal, Extracellular

Source identifiers: BiGG TRPGLYVALt, VMH TRPGLYVALt
MetaNetX MNXR163068
